NBPF10 (neuroblastoma breakpoint family, member 10)
Signalling relations curated in SPIKE. Organism: Homo sapiens.

- Interacts with: COG8 (Y2H) [PMID 17145710]